Curated chemical-gene interactions, Comparative Toxicogenomics Database
Organism: organism not stated

The compound results in increased expression of protein:
- BBC3, BCL2L11, PMAIP1 (PMID 20664053)

The compound results in increased expression of mRNA:
- BCL2L11, PMAIP1 (PMID 20664053)

Interactions in context:
- 5-iodotubercidin inhibits the reaction [the compound results in increased expression of BCL2L11 mRNA] (PMID 20664053)
- 5-iodotubercidin inhibits the reaction [the compound results in increased expression of PMAIP1 mRNA] (PMID 20664053)

Compound: acadesine (MeSH C011651)
